NPLC 0393
Homo sapiens, Comparative Toxicogenomics Database, MeSH C559056

NPLC 0393 results in decreased phosphorylation of protein:
- CDK2 (PMID 21151953)

NPLC 0393 results in decreased expression of mRNA:
- COL1A1 (PMID 21151953)

Interactions in context:
- PPP2CA protein affects the reaction [NPLC 0393 results in decreased phosphorylation of CDK2 protein] (PMID 21151953)
- NPLC 0393 inhibits the reaction [TGFB1 protein results in increased expression of COL1A1 mRNA] (PMID 21151953)
- PPP2CA protein affects the reaction [NPLC 0393 inhibits the reaction [TGFB1 protein results in increased expression of COL1A1 mRNA]] (PMID 21151953)
- PPP2CA protein affects the reaction [NPLC 0393 results in decreased expression of COL1A1 mRNA] (PMID 21151953)
- NPLC 0393 binds to and results in increased activity of PPP2CA protein (PMID 21151953)
- PPP2CA protein affects the reaction [NPLC 0393 inhibits the reaction [TGFB1 protein results in increased phosphorylation of SMAD3 protein]] (PMID 21151953)
- PPP2CA protein affects the reaction [NPLC 0393 results in decreased phosphorylation of and results in decreased localization of SMAD3 protein] (PMID 21151953)
- NPLC 0393 inhibits the reaction [TGFB1 protein results in increased phosphorylation of SMAD3 protein] (PMID 21151953)
- NPLC 0393 results in decreased phosphorylation of and results in decreased localization of SMAD3 protein (PMID 21151953)
